EC 2.5.1.124: 6-linalyl-2-O,3-dimethylflaviolin synthase (BRENDA)

Protein:
- Streptomyces sp., Streptomyces sp. KO-3988 [Kumano 2010]

Natural substrates and products:
- geranyl diphosphate + 2-O-methyl-3-methylflaviolin -> diphosphate + (E)-7-((3,7-dimethylocta-2,6-dien-1-yl)oxy)-5-hydroxy-2-methoxy-3-methylnaphthalene-1,4-dione + 6-prenyl-2-methoxy-3-methylflaviolin (the enzyme is involved in biosynthesis of the polyketide-isoprenoid furaquinocin. It catalyses the transfer of a geranyl group to 2-O-methyl-3-methyl-flaviolin to yield 6-(3,7-dimethylocta-1,6-dien-3-yl)-5,7-dihydroxy-2-methoxy-3-methylnaphthalene-1,4-dione and 7-[[(2E)-3,7-dimethylocta-2,6-dien-1-yl]oxy]-5-hydroxy-2-methoxy-3-methylnaphthalene-1,4-dione in a 10:1 ratio); Streptomyces sp., Streptomyces sp. KO-3988 [Kumano 2010]

Substrates and products:
- dimethylallyl diphosphate + flaviolin -> ?; Streptomyces sp., Streptomyces sp. KO-3988 [Kumano 2010]
- geranyl diphosphate + 1,3-dihydroxynaphthalene -> ?; Streptomyces sp., Streptomyces sp. KO-3988 [Kumano 2010]
- geranyl diphosphate + 2-O-methyl-3-methylflaviolin -> diphosphate + 6-(3,7-dimethylocta-1,6-dien-3-yl)-5,7-dihydroxy-2-methoxy-3-methylnaphthalene-1,4-dione (the enzyme catalyses the transfer of a geranyl group to 2-O-methyl-3-methyl-flaviolin to yield 6-(3,7-dimethylocta-1,6-dien-3-yl)-5,7-dihydroxy-2-methoxy-3-methylnaphthalene-1,4-dione and 7-[[(2E)-3,7-dimethylocta-2,6-dien-1-yl]oxy]-5-hydroxy-2-methoxy-3-methylnaphthalene-1,4-dione in a 10:1 ratio); Streptomyces sp., Streptomyces sp. KO-3988 [Kumano 2010]
- geranyl diphosphate + flaviolin -> diphosphate + 2-[(2E)-3,7-dimethylocta-2,6-dien-1-yl]-3,6,7-trihydroxynaphthalene-1,4-dione (i.e. 2,5,7-trihydroxynaphthalene-1,4-dione. The kcat/Km of the prenylation of flaviolin is significantly higher than that of the prenylation of the natural substrate 2-O-methyl-3-methylflaviolin); Streptomyces sp. [Kumano 2010]
- geranyl diphosphate + flaviolin -> diphosphate + 3-[(2E)-3,7-dimethylocta-2,6-dien-1-yl]-2,5,7-trihydroxynaphthalene-1,4-dione; Streptomyces sp., Streptomyces sp. KO-3988 [Kumano 2010]

Metals and ions:
- the reaction proceeds independently of divalent cations; Streptomyces sp. [Kumano 2010]
- Mg2+ (addition of 5 mM MgCl2 results in only a 30% increase in activity); Streptomyces sp. [Kumano 2010]

KM:
- 0.048 mM for flaviolin (pH 7.5, 30°C, cosubstrate geranyl diphosphate); Streptomyces sp. [Kumano 2010]
- 0.054 mM for 2-O-methyl-3-methylflaviolin (pH 7.5, 30°C, cosubstrate geranyl diphosphate); Streptomyces sp. [Kumano 2010]
- 0.059 mM for geranyl diphosphate (pH 7.5, 30°C, cosubstrate: flaviolin); Streptomyces sp. [Kumano 2010]
- 0.063 mM for geranyl diphosphate (pH 7.5, 30°C, cosubstrate: 1,3-dihydroxynaphthalene); Streptomyces sp. [Kumano 2010]
- 0.098 mM for geranyl diphosphate (pH 7.5, 30°C, cosubstrate: 2-methoxy-3-methylflaviolin); Streptomyces sp. [Kumano 2010]
- 0.32 mM for 1,3-dihydroxynaphthalene (pH 7.5, 30°C, cosubstrate geranyl diphosphate); Streptomyces sp. [Kumano 2010]
- 0.35 mM for flaviolin (pH 7.5, 30°C, cosubstrate dimethylallyl diphosphate); Streptomyces sp. [Kumano 2010]
- 0.72 mM for dimethylallyl diphosphate (pH 7.5, 30°C, cosubstrate: flaviolin); Streptomyces sp. [Kumano 2010]

kcat:
- 0.00013 s-1 for 1,3-dihydroxynaphthalene (pH 7.5, 30°C, cosubstrate geranyl diphosphate); Streptomyces sp. [Kumano 2010]
- 0.00066 s-1 for 2-O-methyl-3-methylflaviolin (pH 7.5, 30°C, cosubstrate geranyl diphosphate); Streptomyces sp. [Kumano 2010]
- 0.00087 s-1 for flaviolin (pH 7.5, 30°C, cosubstrate dimethylallyl diphosphate); Streptomyces sp. [Kumano 2010]
- 0.028 s-1 for flaviolin (pH 7.5, 30°C, cosubstrate geranyl diphosphate); Streptomyces sp. [Kumano 2010]

kcat/KM:
- 0.00041 mM-1 s-1 for 1,3-dihydroxynaphthalene (pH 7.5, 30°C, cosubstrate geranyl diphosphate); Streptomyces sp. [Kumano 2010]
- 0.0025 mM-1 s-1 for flaviolin (pH 7.5, 30°C, cosubstrate dimethylallyl diphosphate); Streptomyces sp. [Kumano 2010]
- 0.012 mM-1 s-1 for 2-O-methyl-3-methylflaviolin (pH 7.5, 30°C, cosubstrate geranyl diphosphate); Streptomyces sp. [Kumano 2010]
- 0.58 mM-1 s-1 for flaviolin (pH 7.5, 30°C, cosubstrate geranyl diphosphate); Streptomyces sp. [Kumano 2010]

Function:
- malfunction (Streptomyces albus transformant (pWHMFur2_del7) harboring the furaquinocin biosynthetic gene cluster lacking the fur7 gene does not produce furaquinocin but synthesizes the novel intermediate 2-O-methyl-3-methyl-flaviolin. When 6-prenyl-2-methoxy-3-methyl-flaviolin is added to the culture medium of Streptromyces albus/pWHM-Fur2_del7, furaquinocin production is restored); Streptomyces sp. [Kumano 2010]
- physiological function (the enzyme is involved in biosynthesis of the polyketide-isoprenoid furaquinocin); Streptomyces sp. [Kumano 2010]

pH optimum:
- 7.5 (assay at); Streptomyces sp. [Kumano 2010]

Temperature optimum:
- 30 °C (assay at); Streptomyces sp. [Kumano 2010]

Cloning:
- expression in Escherichia coli; Streptomyces sp. [Kumano 2010]

Names used:
- Fur7; Streptomyces sp. [Kumano 2010]

References:
[Kumano 2010] Kumano, T.; Tomita, T.; Nishiyama, M.; Kuzuyama, T. Functional characterization of the promiscuous prenyltransferase responsible for furaquinocin biosynthesis: identification of a physiological polyketide substrate and its prenylated reaction products (2010), J. Biol. Chem., 285, 39663-39671.